Corynebacterium tuberculostearicum strain DSM 44922 (BioModels MODEL2407310001): Biosynthesis of unsaturated fatty acids
Organism: Corynebacterium tuberculostearicum
3 reactions and 2 genes.
The model assigns no subsystems; reactions are grouped by the KEGG pathway of their KEGG reaction, so a group may be only a fragment of its pathway.

1. Fatty-acid-CoA thioesterase (hexadecanoate) (FACOAE160), EC 3.1.2.2, 3.1.2.22
   H2O + Palmitoyl-CoA (n-C16:0CoA) → CoA + H+ + Hexadecanoate (n-C16:0)  (cytosol)
   Genes: WP_179386581.1 or WP_179386951.1

2. Fatty-acid-CoA thioesterase (octadecanoate) (FACOAE180), EC 3.1.2.2
   H2O + Stearoyl-CoA (n-C18:0CoA) → CoA + H+ + Octadecanoate (n-C18:0)  (cytosol)
   Genes: WP_179386581.1

3. Linoleoyl-CoA hydrolase (18:2(9Z,12Z)) (FACOAE1829Z12Z), EC 3.1.2.2
   H2O + Linoleic coenzyme A → CoA + H+ + Linoleic acid (all cis C18:2) n-6  (cytosol)